Lycopene Biosynthesis (MetaCyc pathway class)

ModelSEED biochemistry holds 22 reactions in this class.

Broader classes: C40 Carotenoid Biosynthesis; Tetraterpenoid Biosynthesis; Carotenoid Biosynthesis; Terpenoid Biosynthesis; Secondary Metabolite Biosynthesis

Pathways whose reactions all fall in this class (3):
- neurosporene biosynthesis (5 reactions)
- trans-lycopene biosynthesis I (6 reactions)
- trans-lycopene biosynthesis II (oxygenic phototrophs and green sulfur bacteria) (18 reactions)